YFL051C (SGD:S000001843)
Organism: Saccharomyces cerevisiae S288C
Type: Gene Ontology causal activity model

Annotated activities:
- YFL051C has no recorded biological process [no data found: GO_REF:0000015]
- YFL051C has no recorded molecular function [no data found: GO_REF:0000015]
Other statements:
- YFL051C (located in cell periphery) [high throughput direct assay: PMID 26928762]